MNXR147239: diacylglycerol cholinephosphotransferase

Reaction: CDP-choline (MNXM1103046) + 1,2-Diacyl-sn-glycerol (MNXM738563) = CMP (MNXM1103302) + phosphatidylcholine(1+) (MNXM726687)
Mass and charge balanced.
EC numbers: 2.7.8.2 (diacylglycerol cholinephosphotransferase)

The same reaction in each source database:
- SABIO-RK 1535: CDPcholine + 1,2-Diacyl-sn-glycerol = CMP + Phosphatidylcholine
